MIR325 (Homo sapiens): relations recorded in Comparative Toxicogenomics Database

MIR325 is affected by Radon [PMID 23294299]; arsenite(3-) [PMID 22728250].